Targets of SOK2
Saccharomyces cerevisiae S288C, Saccharomyces Genome Database

Regulator gene: YMR016C, Sok2p

Targets (70):
- SNR3 (snR3), ncRNA: chromatin immunoprecipitation-chip
- EMT5 (tM(CAU)J1), tRNA-Met: chromatin immunoprecipitation-chip
- BDH2 (YAL061W), putative dehydrogenase BDH2: chromatin immunoprecipitation-chip
- YBL029C-A, uncharacterized protein: chromatin immunoprecipitation-chip
- YBL029W, uncharacterized protein: chromatin immunoprecipitation-chip
- PET9 (YBL030C), ADP/ATP carrier protein PET9: chromatin immunoprecipitation-chip
- ECM13 (YBL043W), Ecm13p: chromatin immunoprecipitation-chip
- HHT1 (YBR010W), histone H3: microarray RNA expression level
- PHO89 (YBR296C), Pho89p: microarray RNA expression level
- HSP30 (YCR021C), Hsp30p: microarray RNA expression level
- STP4 (YDL048C), Stp4p: microarray RNA expression level
- ARF1 (YDL192W), Arf family GTPase ARF1: microarray RNA expression level
- YAP6 (YDR259C), Yap6p: chromatin immunoprecipitation-chip
- GIC2 (YDR309C), Gic2p: chromatin immunoprecipitation-chip
- HXT7 (YDR342C), hexose transporter HXT7: microarray RNA expression level
- APT2 (YDR441C), adenine phosphoribosyltransferase APT2: chromatin immunoprecipitation-chip
- AGE1 (YDR524C), GTPase-activating protein AGE1: chromatin immunoprecipitation-chip
- YDR524C-B, uncharacterized protein: chromatin immunoprecipitation-chip
- YDR524W-C, uncharacterized protein: chromatin immunoprecipitation-chip
- SNA2 (YDR525W-A), Sna2p: chromatin immunoprecipitation-chip
- RBA50 (YDR527W), Rba50p: chromatin immunoprecipitation-chip
- UTR2 (YEL040W), chitin transglycosylase UTR2: chromatin immunoprecipitation-chip
- HPA3 (YEL066W), D-amino-acid N-acetyltransferase: chromatin immunoprecipitation-chip
- HXT13 (YEL069C), hexose transporter HXT13: chromatin immunoprecipitation-chip
- ZRG8 (YER033C), Zrg8p: chromatin immunoprecipitation-chip
- YER034W, uncharacterized protein: chromatin immunoprecipitation-chip
- ACA1 (YER045C), Aca1p: chromatin immunoprecipitation-chip
- SPO73 (YER046W), Spo73p: chromatin immunoprecipitation-chip
- RCK1 (YGL158W), putative serine/threonine protein kinase RCK1: chromatin immunoprecipitation-chip
- FMP48 (YGR052W), protein kinase FMP48: microarray RNA expression level
- TPO2 (YGR138C), spermine transporter: microarray RNA expression level
- KEL2 (YGR238C), Kel2p: chromatin immunoprecipitation-chip
- MGA1 (YGR249W), Mga1p: chromatin immunoprecipitation-chip
- CUP1-2 (YHR055C), metallothionein CUP1-2: microarray RNA expression level
- OYE2 (YHR179W), NADPH dehydrogenase: microarray RNA expression level
- TIR3 (YIL011W), Tir3p: microarray RNA expression level
- RHO3 (YIL118W), Rho family GTPase RHO3: chromatin immunoprecipitation-chip
- RPI1 (YIL119C), Rpi1p: chromatin immunoprecipitation-chip
- VPS53 (YJL029C), Vps53p: chromatin immunoprecipitation-chip
- SET4 (YJL105W), Set4p: chromatin immunoprecipitation-chip
- RSF2 (YJR127C), Rsf2p: chromatin immunoprecipitation-chip
- BAT2 (YJR148W), branched-chain-amino-acid transaminase BAT2: microarray RNA expression level
- PHD1 (YKL043W), Phd1p: chromatin immunoprecipitation-chip; microarray RNA expression level
- MSN4 (YKL062W), stress-responsive transcriptional activator MSN4: chromatin immunoprecipitation-chip
- YKL063C, uncharacterized protein: chromatin immunoprecipitation-chip
- HAP4 (YKL109W), transcription factor HAP4: chromatin immunoprecipitation-chip
- KTI12 (YKL110C), Kti12p: chromatin immunoprecipitation-chip
- FLO10 (YKR102W), Flo10p: chromatin immunoprecipitation-chip
- IZH3 (YLR023C), Izh3p: chromatin immunoprecipitation-chip
- YLR162W, uncharacterized protein: microarray RNA expression level
- THI7 (YLR237W), thiamine transporter THI7: microarray RNA expression level
- EXG1 (YLR300W), glucan 1,3-beta-glucosidase: chromatin immunoprecipitation-chip
- SOK2 (YMR016C), Sok2p: chromatin immunoprecipitation-chip
- SPO20 (YMR017W), Spo20p: chromatin immunoprecipitation-chip
- AAC1 (YMR056C), ADP/ATP carrier protein AAC1: chromatin immunoprecipitation-chip
- FET3 (YMR058W), ferroxidase FET3: chromatin immunoprecipitation-chip
- RPL15B (YMR121C), 60S ribosomal protein eL15 RPL15B: chromatin immunoprecipitation-chip
- NCW1 (YMR122W-A), Ncw1p: chromatin immunoprecipitation-chip
- PKR1 (YMR123W), Pkr1p: chromatin immunoprecipitation-chip
- GID8 (YMR135C), glucose-induced degradation complex subunit GID8: chromatin immunoprecipitation-chip
- GAT2 (YMR136W), Gat2p: chromatin immunoprecipitation-chip
- RPS3 (YNL178W), 40S ribosomal protein uS3 RPS3: chromatin immunoprecipitation-chip
- RHO5 (YNL180C), Rho family GTPase RHO5: chromatin immunoprecipitation-chip
- CPR8 (YNR028W), peptidylprolyl isomerase family protein CPR8: chromatin immunoprecipitation-chip
- AGA1 (YNR044W), Aga1p: microarray RNA expression level
- ENB1 (YOL158C), Enb1p: microarray RNA expression level
- GAC1 (YOR178C), protein phosphatase regulator GAC1: chromatin immunoprecipitation-chip
- FIT2 (YOR382W), Fit2p: microarray RNA expression level
- LCL1 (YPL056C), Lcl1p: chromatin immunoprecipitation-chip
- CMR3 (YPR013C), Cmr3p: chromatin immunoprecipitation-chip
